Organism: Homo sapiens
Source: CollecTRI2
Regulator class: DNA-binding transcription factor
Content: signed links from curated resources and from text mining of abstracts (ExTRI2); counts in brackets are statements of an increase or a decrease

Activated targets (27):
- AVP (arginine vasopressin): ExTRI2 (6 up, 0 down); PMID 24623760, 26503226, 35051932, 32319174, 25915053, 36773648
- BCAN (brevican): ExTRI2; PMID 23268958
- BST2 (bone marrow stromal cell antigen 2): ExTRI2 (2 up, 0 down); PMID 33150680
- CDH2 (cadherin 2): ExTRI2 (2 up, 0 down); PMID 30273224
- CDKN1A (cyclin dependent kinase inhibitor 1A): ExTRI2 (3 up, 0 down); PMID 37178686, 27853318, 23256041
- COL1A1 (collagen type I alpha 1 chain): ExTRI2, GEREDB (5 up, 0 down); PMID 19767743, 20024590, 21047569, 23955342, 37603848
- CREB1 (cAMP responsive element binding protein 1): ExTRI2; PMID 12054625
- GCM1 (GCM transcription factor 1): ExTRI2 (3 up, 0 down); PMID 18495750, 22828627
- GDF10 (growth differentiation factor 10): ExTRI2; PMID 15665855
- GFAP (glial fibrillary acidic protein): ExTRI2; PMID 24242870, 22828627
- GH1 (growth hormone 1): ExTRI2 (2 up, 0 down); PMID 21047569
- GJA1 (gap junction protein alpha 1): ExTRI2; PMID 18495750
- HSP90B1 (heat shock protein 90 beta family member 1): ExTRI2; PMID 23335989
- HSPA5 (heat shock protein family A (Hsp70) member 5): ExTRI2, GOA, GEREDB (6 up, 0 down); PMID 15572842, 33042795, 23335989
- IGF1 (insulin like growth factor 1): ExTRI2 (2 up, 0 down); PMID 21047569
- KCNQ1OT1 (KCNQ1 opposite strand/antisense transcript 1): ExTRI2; PMID 37282819
- MANF (mesencephalic astrocyte derived neurotrophic factor): ExTRI2; PMID 23864333
- MMP9 (matrix metallopeptidase 9): ExTRI2; PMID 25359725
- NCAN (neurocan): ExTRI2; PMID 23268958
- NOS2 (nitric oxide synthase 2): ExTRI2, GEREDB (3 up, 0 down); PMID 17617614
- NTRK2 (neurotrophic receptor tyrosine kinase 2): ExTRI2 (3 up, 0 down); PMID 35186168
- OXT (oxytocin/neurophysin I prepropeptide): ExTRI2, SIGNOR (2 up, 0 down); PMID 35051932
- PCSK1 (proprotein convertase subtilisin/kexin type 1): ExTRI2; PMID 32319174
- SEC23A (SEC23 homolog A, COPII component): ExTRI2; PMID 30657919
- SEC24D (SEC24 homolog D, COPII component): ExTRI2; PMID 28817112, 30657919
- VCAN (versican): ExTRI2; PMID 23268958
- VEGFA (vascular endothelial growth factor A): ExTRI2 (3 up, 0 down); PMID 23383089, 26558437

Repressed targets (8):
- CHST3 (carbohydrate sulfotransferase 3): ExTRI2, NTNU Curated (0 up, 2 down); PMID 24716865
- DDIT3 (DNA damage inducible transcript 3): ExTRI2; PMID 35803572, 25915053
- FGF2 (fibroblast growth factor 2): ExTRI2, GOA (0 up, 2 down); PMID 27121396
- FGFBP1 (fibroblast growth factor binding protein 1): ExTRI2, GOA (0 up, 4 down); PMID 27121396
- PRKCI (protein kinase C iota): ExTRI2 (0 up, 2 down); PMID 35869269
- SLC1A4 (solute carrier family 1 member 4): ExTRI2, TRRUST, GEREDB, DoRothEA_A (0 up, 5 down); PMID 17617614
- SLC5A5 (solute carrier family 5 member 5): ExTRI2 (1 up, 1 down); PMID 35455992
- XBP1 (X-box binding protein 1): ExTRI2; PMID 25915053

Targets with no sign in the literature, given a positive sign by the database's default rules (16):
- CHAF1B (chromatin assembly factor 1 subunit B): ExTRI2; PMID 28246883
- COL1A2 (collagen type I alpha 2 chain): ExTRI2; PMID 24079343
- DDX11 (DEAD/H-box helicase 11): ExTRI2; PMID 34299244
- DNAJB3P (DnaJ heat shock protein family (Hsp40) member B3, pseudogene): ExTRI2; PMID 28246883
- DNM1L (dynamin 1L): ExTRI2; PMID 34299244
- EIF2AK3 (eukaryotic translation initiation factor 2 alpha kinase 3): ExTRI2; PMID 35803572
- EIF2S1 (eukaryotic translation initiation factor 2 subunit alpha): ExTRI2; PMID 35803572
- GRIN2B (glutamate ionotropic receptor NMDA type subunit 2B): ExTRI2; PMID 28246883
- HTRA3 (HtrA serine peptidase 3): ExTRI2; PMID 25625847
- LATS2 (large tumor suppressor kinase 2): ExTRI2; PMID 28246883
- MON2 (MON2 regulator of endosome-to-Golgi trafficking): ExTRI2; PMID 28246883
- NCOA3 (nuclear receptor coactivator 3): ExTRI2; PMID 28246883
- RBFOX1 (RNA binding fox-1 homolog 1): ExTRI2; PMID 28246883
- SNX6 (sorting nexin 6): ExTRI2; PMID 28246883
- TNFAIP6 (TNF alpha induced protein 6): ExTRI2; PMID 28246883
- TTF1 (transcription termination factor 1): ExTRI2; PMID 28246883

Regulator: CREB3L1 (cAMP responsive element binding protein 3 like 1)
